RNA Polymerase III Transcription Initiation From Type 1 Promoter
Signed pathway graph from Reactome. Organism: Homo sapiens.
Genes (1): GTF3A

- TFIIIA:Type 1 Promoter complex is a complex of GTF3A
- TFIIIC:TFIIIA:Type I Promoter Complex is a complex of TFIIIA:Type 1 Promoter complex, TFIIIC
- TFIIIB:TFIIIC:TFIIIA:Type 1 Promoter Complex is a complex of TFIIIC:TFIIIA:Type I Promoter Complex, TFIIIB-Type 1 and 2 Promoter Selective Complex
- RNA polymerase III:TFIIIB:TFIIIC:TFIIIA:Type 1 Promoter Complex is a complex of RNA Polymerase III Holoenzyme, TFIIIB:TFIIIC:TFIIIA:Type 1 Promoter Complex
- RNA polymerase III:TFIIIB:TFIIIC:TFIIIA:Type 1 Promoter Complex activates or gives rise to (+) RNA polymerase III:TFIIIB:TFIIIC:TFIIIA:Type 1 Open Promoter Complex